Isoprenaline Action Pathway (SMP0000663, PW000640)

Organism: Homo sapiens
Category: Metabolite Pathway / Drug Action

Reactions
1. Transport: 3 Sodium [Extracellular Space] + Calcium [Cytosol] => Calcium [Extracellular Space] + 3 Sodium [Cytosol]; transporter: Sodium/calcium exchanger 1 (SLC8A1)
2. Transport: Potassium [Cytosol] => Potassium [Extracellular Space]; transporter: Potassium channel subfamily K member 1 (KCNK1), ATP-sensitive inward rectifier potassium channel (IKATP) (KCNJ8, ABCC8, KCNJ11, ABCC9), Voltage-gated rapid delayed rectifying potassium channel (IKr) (KCNE2, KCNH2, ALG10B), Inward rectifier potassium channel (IK1) (KCNJ2, KCNJ4), Voltage-gated slow delayed rectifying potassium channel (IK5) (KCNQ1, KCNE1), Voltage-gated ultra rapid delayed rectifying potassium channel (DLG1, KCNA5), Voltage-gated rapidly activating transient outward delayed rectifying potassium channel (IKto) (KCNIP2, KCND3), Acetylcholine-activated potassium channel (IKACh) (KCNJ5, KCNJ3)
3. Transport: Sodium [Extracellular Space] + Potassium [Cytosol] => Sodium [Cytosol] + Potassium [Extracellular Space]; transporter: Potassium/sodium hyperpolarization-activated cyclic nucleotide-gated channel 4 (HCN4)
4. Transport: 3 Sodium [Cytosol] + 2 Potassium [Extracellular Space] => 3 Sodium [Extracellular Space] + 2 Potassium [Cytosol]; transporter: Sodium/potassium ATPase (ATP1B2, ATP1A1, ATP1B1, FXYD2, ATP1A4, ATP1A2, ATP1B3, ATP1A3)
5. Transport: Sodium [Extracellular Space] => Sodium [Cytosol]; transporter: Voltage-gated sodium channel (INa) (SCN5A, SNTB1, SNTB2, SNTA1)
6. Transport: Calcium [Extracellular Space] => Calcium [Cytosol]; transporter: Voltage-gated T-type calcium channel (ICaT) (CACNA1G, CACNA1H), Voltage-depenent L-type calcium channel (CACNA2D2, CACNB1, CACNA1C)
7. Transport: Calcium [Cytosol] => Calcium [sarcoplasmic reticulum]; transporter: Ryanodine receptor 2 (RYR2)
8. Adenosine triphosphate [Cardiomyocyte, Cytosol] + Water [Cardiomyocyte, Cytosol] + Calcium [Cardiomyocyte, Cytosol] => Adenosine diphosphate [Cardiomyocyte, Cytosol] + Phosphate [Cardiomyocyte, Cytosol] + Calcium [Cardiomyocyte, sarcoplasmic reticulum]; catalyst: Sarcoplasmic/endoplasmic reticulum calcium ATPase 2 (ATP2A2) in sarcoplasmic reticulum; EC 3.6.3.8
9. Troponin + Calcium => Calcium_Troponin; in Cytoplasm

Regulation
Activation (+): Beta-1 adrenergic receptor (ADRB1); Isoprenaline Activation of Beta-1 adrenergic receptor; Isoproterenol
Activation (+): cAMP-dependent protein kinase catalytic subunit alpha (PRKACA) [Cytosol]; cAMP-dependent protein kinase type I-alpha regulatory subunit (PRKAR1A) [Cytosol]; G-protein signalling cascade; Beta-1 adrenergic receptor (ADRB1) [Cell Membrane]
Activation (+): cAMP-dependent protein kinase catalytic subunit alpha (PRKACA) [Cytosol]; cAMP-dependent protein kinase catalytic subunit alpha activates Voltage-depenent L-type calcium channel; Voltage-depenent L-type calcium channel (CACNA2D2, CACNA1C, CACNB1) [Cell Membrane]
Activation (+): cAMP-dependent protein kinase catalytic subunit alpha (PRKACA) [Cytosol]; cAMP-dependent protein kinase catalytic subunit alpha activates Ryanodine receptor 2; Ryanodine receptor 2 (RYR2) [sarcoplasmic reticulum]
Activation (+): Calcium [Cytosol]; Calcium activates Ryanodine receptor 2; Ryanodine receptor 2 (RYR2) [sarcoplasmic reticulum]
Activation (+): G-protein signalling cascade; Muscarinic acetylcholine receptor M2 (CHRM2) [Cell Membrane]; Acetylcholine-activated potassium channel (IKACh) (KCNJ5, KCNJ3)
Inhibition (-): Cardiac phospholamban inhibits Sarcoplasmic/endoplasmic reticulum calcium ATPase 2; Sarcoplasmic/endoplasmic reticulum calcium ATPase 2 (ATP2A2); Cardiac phospholamban (PLN) [sarcoplasmic reticulum]
[Calcium:Troponin] activates (+) Tropomyosin (TPM1, TPM2)

Linked pathways
Isoprenaline Activation of Beta-1 adrenergic receptor; Muscle Contraction via Tropomyosin; G-protein signalling cascade; Cardiac phospholamban inhibits Sarcoplasmic/endoplasmic reticulum calcium ATPase 2; cAMP-dependent protein kinase catalytic subunit alpha activates Voltage-depenent L-type calcium channel; cAMP-dependent protein kinase catalytic subunit alpha activates Ryanodine receptor 2; Calcium activates Ryanodine receptor 2

Proteins
Sodium/potassium-transporting ATPase subunit alpha-3 (ATP1A3, P13637); Ryanodine receptor 2 (RYR2, Q92736); ATP-binding cassette sub-family C member 8 (ABCC8, Q09428); Sodium channel protein type 5 subunit alpha (SCN5A, Q14524); ATPase, (Na+)/K+ transporting, beta 4 polypeptide (B7ZKV8); Sodium/potassium-transporting ATPase subunit gamma (FXYD2, P54710); Beta-1-syntrophin (SNTB1, Q13884); Troponin; ATP-binding cassette sub-family C member 9 (ABCC9, O60706); Sodium/potassium-transporting ATPase subunit beta-3 (ATP1B3, P54709); Potassium voltage-gated channel subfamily A member 5 (KCNA5, P22460); Disks large homolog 1 (DLG1, Q12959); Sarcoplasmic/endoplasmic reticulum calcium ATPase 2 (ATP2A2, P16615); Sodium/calcium exchanger 1 (SLC8A1, P32418); Inward rectifier potassium channel 2 (KCNJ2, P63252); Muscarinic acetylcholine receptor M2 (CHRM2, P08172); cAMP-dependent protein kinase catalytic subunit alpha (PRKACA, P17612); Sodium/potassium-transporting ATPase subunit beta-1 (ATP1B1, P05026); Sodium/potassium-transporting ATPase subunit beta-2 (ATP1B2, P14415); Voltage-dependent L-type calcium channel subunit alpha-1C (CACNA1C, Q13936); Potassium voltage-gated channel subfamily H member 2 (KCNH2, Q12809); Beta-2-syntrophin (SNTB2, Q13425); Alpha-1-syntrophin (SNTA1, Q13424); Potassium voltage-gated channel subfamily KQT member 1 (KCNQ1, P51787); Sodium/potassium-transporting ATPase subunit alpha-4 (ATP1A4, Q13733); Cardiac phospholamban (PLN, P26678); Potassium/sodium hyperpolarization-activated cyclic nucleotide-gated channel 4 (HCN4, Q9Y3Q4); Sodium/potassium-transporting ATPase subunit alpha-1 (ATP1A1, P05023); Voltage-dependent calcium channel subunit alpha-2/delta-2 (CACNA2D2, Q9NY47); Voltage-dependent T-type calcium channel subunit alpha-1G (CACNA1G, O43497); ATP-sensitive inward rectifier potassium channel 11 (KCNJ11, Q14654); Voltage-dependent T-type calcium channel subunit alpha-1H (CACNA1H, O95180); Voltage-dependent L-type calcium channel subunit beta-1 (CACNB1, Q02641); Beta-1 adrenergic receptor (ADRB1, P08588); cAMP-dependent protein kinase type I-alpha regulatory subunit (PRKAR1A, P10644); Potassium voltage-gated channel subfamily E member 1 (KCNE1, P15382); Kv channel-interacting protein 2 (KCNIP2, Q9NS61); Potassium voltage-gated channel subfamily E member 2 (KCNE2, Q9Y6J6); G protein-activated inward rectifier potassium channel 1 (KCNJ3, P48549); G protein-activated inward rectifier potassium channel 4 (KCNJ5, P48544); Inward rectifier potassium channel 4 (KCNJ4, P48050); Potassium voltage-gated channel subfamily D member 3 (KCND3, Q9UK17); Potassium channel subfamily K member 1 (KCNK1, O00180); Sodium/potassium-transporting ATPase subunit alpha-2 (ATP1A2, P50993); ATP-sensitive inward rectifier potassium channel 8 (KCNJ8, Q15842); Putative Dol-P-Glc:Glc(2)Man(9)GlcNAc(2)-PP-Dol alpha-1,2-glucosyltransferase (ALG10B, Q5I7T1); Tropomyosin beta chain (TPM2, P07951); Tropomyosin alpha-1 chain (TPM1, P09493)

Metabolites
Adenosine diphosphate; Adenosine triphosphate; Calcium; Isoproterenol; Phosphate; Potassium; Sodium; Water

Summary
Isoprenaline (also known as isoproterenol) is a selective beta adrenergic bronchodilator that can be used for treating slow heart rate (bradycardia), heart block, and rarely for asthma. Isoprenaline can bind and inhibit beta-1 adrenergic receptor on both vascular smooth muscle, which lead to inhibition of vasoconstriction in peripheral blood vessels and adrenergic stimulation of endothelial cell function.

References
PMID 23457011, PMID 23609114, PMID 2825170, PMID 10477438, PMID 15164054, PMID 2430951, PMID 7536695, PMID 14702039, PMID 12953268, PMID 12539047, PMID 15174025